Organism: Homo sapiens
Source: CollecTRI
Content: signed transcription factor to target gene interactions collected from curated and text-mined resources

Activated targets (4):
- BAK1 (BCL2 antagonist/killer 1): SIGNOR, TRRUST; PMID 22470139
- LTBR (lymphotoxin beta receptor): SIGNOR, TRRUST; PMID 22470139
- BAX (BCL2 associated X, apoptosis regulator): SIGNOR, TRRUST; PMID 22470139
- SMAD3 (SMAD family member 3): SIGNOR, TRRUST; PMID 22470139

Repressed targets (4):
- ASNS (asparagine synthetase (glutamine-hydrolyzing)): SIGNOR, TRRUST; PMID 22470139
- SOX5 (SRY-box transcription factor 5): Pavlidis2021; PMID 29511023
- SOX6 (SRY-box transcription factor 6): Pavlidis2021; PMID 29511023
- SOX9 (SRY-box transcription factor 9): Pavlidis2021; PMID 29511023

Targets with no sign in the literature, counted as activated by default (1):
- IGFBP1 (insulin like growth factor binding protein 1): TRRUST; PMID 20164440

Transcription factor: WWTR1 (WW domain containing transcription regulator 1)
